MNXR105299: Peptido ST formation reaction

Reaction: 2 Membrane murein mixture = Two linked disacharide pentapeptide murein units (uncrosslinked, middle of chain)
Not balanced or not checked.
Compounds:
- Membrane murein mixture (MNXM147510; biggM:peptido_ST)
- Two linked disacharide pentapeptide murein units (uncrosslinked, middle of chain) (MNXM741014; biggM:murein5p5p), C80H124N16O42, charge -4, SMILES CC(=O)NC1=COC(CO)C(OC2OC(CO)C(OC3OC(CO)C(OC4OC(CO)C(O)C(O)C4NC(C)=O)C(OC(C)C(=O)NC(C)C(=O)NC(CCC(=O)[O-])C(=O)NC(CCCC([NH3+])C(=O)[O-])C(=O)NC(C)C(=O)NC(C)C(=O)[O-])C3NC(C)=O)C(O)C2NC(C)=O)C1OC(C)C(=O)NC(C)C(=O)NC(CCC(=O)[O-])C(=O)NC(CCCC([NH3+])C(=O)[O-])C(=O)NC(C)C(=O)NC(C)C(=O)[O-]

The same reaction in each source database:
- BiGG peptido_ST (Peptido ST formation reaction): 2 Membrane murein mixture = Two linked disacharide pentapeptide murein units (uncrosslinked, middle of chain)
